# disease resistance protein RPM1
KEGG ortholog K13457
Symbol: RPM1, RPS3

[Pathways]
  Plant-pathogen interaction (map04626)

[Genes in model organisms]
  Arabidopsis thaliana (thale cress): RPM1
  Oryza sativa japonica (Japanese rice): 107276215, 107276258, 107277214, 107277604, 107278580, 107278689, 107279164, 107280527, 112939908, 136354131, 4323952, 4326180, 4335194, 4336576, 4342596, 4345108, 4347381, 4347382, 4348062, 4350121, 4350127, 4350132, 4350133, 4350733, 4351886, 4352270, 9267892, 9268330

[References]
  Grant MR et al. Structure of the Arabidopsis RPM1 gene enabling dual specificity disease resistance. Science 269:843-6 (1995) PMID:7638602
